Reaction: 4 a reduced ferredoxin [iron-sulfur] cluster + 6 H(+) + biliverdin IXalpha = 4 an oxidized ferredoxin [iron-sulfur] cluster + (3Z)-Phycoerythrobilin
Mass and charge balanced.
Compounds:
- a reduced ferredoxin [iron-sulfur] cluster (MNXM169; metacycM:Reduced-ferredoxins), Fe2S2*8, charge 1, SMILES [*][*][Fe+2]1([*][*])[S-2][Fe+3]([*][*])([*][*])[S-2]1
- H(+) (MNXM1; mnx:PROTON), H, charge 1, SMILES [H+]
- biliverdin IXalpha (MNXM416; chebi:57991), C33H32N4O6, charge -2, SMILES C=CC1=C(C)/C(=C/C2=N/C(=C\C3=C(CCC(=O)[O-])C(C)=C(/C=C4\NC(=O)C(C)=C4C=C)N3)C(CCC(=O)[O-])=C2C)NC1=O
- an oxidized ferredoxin [iron-sulfur] cluster (MNXM178; metacycM:Oxidized-ferredoxins), Fe2S2*8, charge 2, SMILES [*][*][Fe+3]1([*][*])[S-2][Fe+3]([*][*])([*][*])[S-2]1
- (3Z)-Phycoerythrobilin (MNXM733864; keggC:C05912), C33H38N4O6, charge 0, SMILES C=CC1=C(C)[C@@H](CC2=N/C(=C\C3=C(CCC(=O)O)C(C)=C(/C=C4\NC(=O)[C@H](C)\C4=C\C)N3)C(CCC(=O)O)=C2C)NC1=O

The same reaction in each source database:
- MetaCyc: (3Z)-phycoerythrobilin + 4 an oxidized ferredoxin [iron-sulfur] cluster <= (Z,Z)-biliverdin-IX alpha + 4 a reduced ferredoxin [iron-sulfur] cluster + 4 H+

Names: phycoerythrobilin synthase
EC numbers: 1.3.7.6 (phycoerythrobilin synthase)
Source identifiers: MetaCyc RXN-9292
MetaNetX MNXR122751
